Nitroaromatic Compound Degradation

ModelSEED biochemistry holds 134 reactions in this class.

Broader classes: Aromatic Compound Degradation; Degradation/Utilization/Assimilation

Narrower classes: 2-Nitrobenzoate Degradation; 2-Nitrophenol Degradation; 4-Nitrophenol Degradation; 4-Nitrotoluene Degradation; Dinitrotoluene Degradation; Nitrobenzene Degradation; Nitrobenzoate Degradation; Nitrophenol Degradation; Nitrotoluene Degradation

Pathways whose reactions all fall in this class (22):
- 1-chloro-2-nitrobenzene degradation (1 reactions)
- 2,4,6-trinitrophenol and 2,4-dinitrophenol degradation (7 reactions)
- 2,4,6-trinitrotoluene degradation (24 reactions)
- 2,4-dinitroanisole degradation (1 reactions)
- 2,4-dinitrotoluene degradation (9 reactions)
- 2,6-dinitrotoluene degradation (3 reactions)
- 2-amino-3-carboxymuconate semialdehyde degradation to 2-hydroxypentadienoate (6 reactions)
- 2-nitrobenzoate degradation I (9 reactions)
- 2-nitrobenzoate degradation II (7 reactions)
- 2-nitrophenol degradation (2 reactions)
- 2-nitrotoluene degradation (6 reactions)
- 4-chloronitrobenzene degradation (15 reactions)
- 4-nitrobenzoate degradation (4 reactions)
- 4-nitrophenol degradation I (9 reactions)
- 4-nitrophenol degradation II (9 reactions)
- 4-nitrotoluene degradation I (5 reactions)
- 4-nitrotoluene degradation II (11 reactions)
- 5-nitroanthranilate degradation (6 reactions)
- anthranilate degradation I (aerobic) (3 reactions)
- nitrobenzene degradation I (3 reactions)
- nitrobenzene degradation II (2 reactions)
- tetramethylpyrazine degradation (5 reactions)